Nicotinic cholinergic receptor antagonists
KEGG reference pathway map07221
Class: Pathway map

## Compounds
- Tubocurarine (C07547)
- Atracurium (C07548)
- Mivacurium (C07550)
- Metocurine (C07919)
- Decamethonium (C11733)

## References
- David AW et al. Foye's Principles of Medicinal Chemistry (5th ed) Lippincott Williams & Wilkins (2002)
- Sano T et al. [Medicinal Chemistry, an Introduction (7th ed)] (In Japanese) Nankodo (2002)
- Tanaka C and Kato R (eds). [New Pharmacology (4th ed)] (In Japanese) Nankodo (2002)
- Bowman WC. Neuromuscular block. Br J Pharmacol 147 Suppl 1:S277-86 (2006) doi:10.1038/sj.bjp.0706404
- PubMed ids linked to this entry: 16402115
